Pathway figure: Data‐driven pathway illustrating the innately activated DNA repair mechanism in chemoradiation‐resistant cervical cancer
Paper: Integrated genomic and proteomic profiling reveals insights into chemoradiation resistance in cervical cancer. Janani Sambath, et al. Mol Oncol. 2026 Mar;20(3). PMC13042866, F6
Possible Homo sapiens genes, matched automatically to the figure's text: ATM, RAD50, MRE11, HMGN1, STX3, STK11, PTEN, FLNA, UTP18, HSP90AA1, CSNK2A1, HERC2, CDC25A, PALB2, BRCA2, CDK2, BRCA1, RAD51, TOPBP1, RPA2, RAD17, ATRIP, ATR, RAD1

Caption: Data‐driven pathway illustrating the innately activated DNA repair mechanism in chemoradiation‐resistant cervical cancer. The figure illustrates the molecular alterations observed in the DNA damage recognition and repair pathways in patients' resistant to concurrent chemoradiation therapy (CCRT). DNA damage induced by CCRT activates the ATM/ATR signaling cascade, leading to the recruitment and activation of multiple repair proteins, such as BRCA1/2, RAD51, and CHK1/2. In the resistant cohort, multiple components of the DNA repair pathway exhibit genomic (amplifications, mutations, and deletions) and proteomic (expression and phosphorylation) alterations. Notably, genes, such as CSNK2A1, PI3K, and AKT, are implicated in enhancing DNA repair and promoting cell survival, contributing to treatment resistance. Upregulation of STX3 and loss of tumor suppressors, such as PTEN, further enhance PI3K/AKT signaling. Proteins with amplification (orange), mutation (blue), deletion (green), phosphoproteomic (pink), and proteomic (purple) alterations are marked. Arrows denote upregulation, while ubiquitination and phosphorylation events are also illustrated. This hyperactivation of the DNA repair pathway enables cancer cells to survive therapy‐induced damage, leading to poor treatment outcomes
